Caption: Network of interactions between the 31 differentially expressed proteins. TNF is not one of the 31 proteins but is shown here as it interacts with many components of the network. Nodes represent proteins and links indicate known interactions or modulations from neighboring nodes. Proteins at the bottom of the figure are in the 31 protein set but are not involved in the network. Links scheme -gray square: regulation; -green square: direct regulation; -green circle: promoter binding; -green open square: molecular transport; -blue open square: molecular synthesis; -blue square: expression; -yellow circle: protein modification; -purple circle: binding.
Paper: Pathway analysis of kidney cancer using proteomics and metabolic profiling. Bertrand Perroud, et al. Mol Cancer. 2006;5:64-64. PMC1665458, F5
Pathway figure: Network of interactions between the 31 differentially expressed proteins
